Organism: Homo sapiens
Source: OmniPath, functional category of intercellular communication
Parent category: receptor

Members (2):
CD44, CSPG4

Category: proteoglycan